Signaling by ALK in cancer

Organism: Homo sapiens
Source: Reactome R-HSA-9700206

Anaplastic lymphoma kinase (ALK) was first identified in the context of an oncogenic fusion with nucleophosmin (NPM) in anaplastic large cell lymphoma (ALCL) (Morris et al, 1994). NPM-ALK fusions occur in approximately 75-80% of ALCL cases and at lower frequencies in other cancers, including non-small cell lung cancer, neuroblastoma and inflammatory myofibroblastic tumors (IFTs) (Morris et al, 1994; Shiota et al, 1994; reviewed in Della Corte et al, 2018; Werner et al, 2017).
In addition to NPM, fusions of ALK with nearly 30 other 5' partners have since been identified, although these tend to occur at lower frequencies in the cancers in which they appear (reviewed in Chiarle et al, 2008; Della Corte et al, 2018; Roskoski, 2013; Hallberg and Palmer, 2016). In general, ALK fusions combine the 5' end of the partner gene which contributes a dimerization domain with the intracellular portion of the ALK receptor including the kinase domain, and lead to constitutive signaling by virtue of the partner-domain mediated dimerization (reviewed in Roskoski, 2013; Della Corte et al, 2018).
In addition to translocation events that lead to fusion proteins, the ALK gene also contributes to oncogenesis as a result of gene amplification and overexpression events, as well as being subject to activating missense mutations (reviewed in Della Corte et al, 2018; Hallberg and Palmer, 2016).
Oncogenic ALK activity can be targeted with tyrosine kinase inhibitors, although resistance often arises due to secondary mutations or activation of bypass pathways (reviewed in Roskoski, 2013; Della Corte et al, 2018; Hallberg and Palmer, 2016; Werner et al, 2017; Lovly and Pao, 2012).
References, PMID: 7824924, 8183550, 29455642, 24060861, 27879258, 18097461, 23201355

Part of: Diseases of signal transduction by growth factor receptors and second messengers
Sub-pathways:
- Signaling by ALK fusions and activated point mutants
- ALK mutants bind TKIs
- Drug resistance of ALK mutants

Genes (sub-pathways included) (94): ADAMTSL4-AS1, AGO1, AGO2, AGO3, AGO4, ALK, ATIC, BCL11A, BCL2A1, BIRC6, CARS1, CCNB1, CDKN1A, CEBPB, CLTC, CUL1, DCTN1, DNMT1, EEF1G, EIF2AK3, EML4, FN1, FOXM1, FRS2, FRS3, GCC2, GRB2, GZMB, HDAC1, HIP1, ICOS, IL10, IL10RA, IL22, IRF4, IRS1, JUN, JUNB, KIF5B, KLC1, LMO7, MAPK1, MAPK3, MAPK8, MAPK9, MCL1, MDM2, MECP2, MIR21, MOV10, MSN, MYH9, NOTCH1, NPM1, PIK3CA, PIK3CB, PIK3R1, PIK3R2, PLCG1, PPFIBP1, PPM1B, PRF1, PRKAR1A, PTPN6, RANBP2, RB1, RBX1, RNF213, RPS27A, RPS6, RRBP1, SEC31A, SHC1, SKP1, SQSTM1, STAT1, STAT3, STAT5A, STRN, TFG, TNRC6C, TP53, TPM3, TPM4, TPR, TWIST1, TYK2, UBA52, UBB, UBC, VCL, WDCP, ZAP70, ZC3HC1